glutathionate(1-) (Homo sapiens): relations recorded in Recon X
The pairs below are inferred automatically from reactions and complexes. Any citations are for those, not for the pair itself.

glutathionate(1-) is produced from (R)-S-lactoylglutathionate(1-) [PMID 8550579, 15117945]; 11,12-dihydro-12-oxoleukotriene C4 [PMID 8244977]; 2-hydroxyestrone-4-s-glutathione [PMID 9380738]; 4-Hydroxy-17beta-estradiol-2-S-glutathione [PMID 9380738, 12119004]; 5-S-glutathionyl-L-DOPA [PMID 10903891]; L-cysteine [PMID 932033, 15189131]; L-cysteinylglycine [PMID 1968061, 3511062, 7892271]; L-gamma-glutamyl-L-cysteinate(1-) [PMID 7646467, 10369661]; L-glutamate(1-) [PMID 1968061, 3511062]; Leukotriene C5 [PMID 6096400, 6330066]; S-(9-deoxy-delta9,12-PGD2)-glutathione [PMID 9755286]; S-(PGA1)-glutathione [PMID 9755286]; S-(hydroxymethyl)glutathione(1-); S-formylglutathionate(1-) [PMID 4436331, 8460164]; glutathione disulfide(2-) [PMID 31912, 237878, 932033, 947404, 3619451, 4380255 and 12 more]; glutathionyl-3-hydroxykynurenine glucoside [PMID 10409626]; glycine.
glutathionate(1-) is used to produce (R)-S-lactoylglutathionate(1-) [PMID 7684374, 8449929, 9705294]; 11,12-dihydro-12-oxoleukotriene C4 [PMID 8244977]; 2-hydroxyestrone-4-s-glutathione [PMID 9380738]; 4-Hydroxy-17beta-estradiol-2-S-glutathione [PMID 9380738, 12119004]; 5-S-glutathionyl-L-DOPA [PMID 10903891]; L-ascorbate [PMID 10783391, 15970797, 16399380]; L-cysteine [PMID 932033, 15189131]; L-cysteinylglycine [PMID 1968061, 3511062, 7892271]; L-glutamate(1-) [PMID 1968061, 3511062]; Leukotriene C5 [PMID 6096400, 6330066]; S-(9-deoxy-delta9,12-PGD2)-glutathione [PMID 9755286]; S-(PGA1)-glutathione [PMID 9755286]; S-(hydroxymethyl)glutathione(1-); S-formylglutathionate(1-) [PMID 4436331, 8460164]; glutathione disulfide(2-) [PMID 31912, 237878, 807573, 932033, 1569062, 2501828 and 29 more]; glutathionyl-3-hydroxykynurenine glucoside [PMID 10409626]; leukotriene C4(2-) [PMID 11160764].
glutathionate(1-) reacts with (5Z,9E,14Z)-(8xi,11R,12S)-11,12-epoxy-8-hydroxyicosa-5,9,14-trienoate [PMID 9755286]; (R)-lactaldehyde; 12-dehydro-leukotriene B4(1-) [PMID 8244977]; 17beta-Estradiol-2,3-quinone [PMID 9380738, 9705753]; 17beta-Estradiol-3,4-quinone [PMID 9380738, 12119004]; 5-oxoprolinate [PMID 2570694, 6150932]; 9-Deoxy-delta12-PGD2 [PMID 9755286]; Adrenochrome [PMID 9038184, 9164836]; L-alanine [PMID 7892271]; L-cystine [PMID 932033, 15189131]; L-dopachromate [PMID 10903891]; L-dopaquinone [PMID 10903891]; Noradrenochrome [PMID 9038184, 9164836]; dehydroascorbide(1-) [PMID 15970797, 16399380]; dopaminechrome (enol form) [PMID 1885604, 2034681, 2345169, 7587384, 7789971, 8276420 and 14 more]; dopaminoquinone [PMID 9164836, 10903891]; estra-1(10),4-diene-2,3,17-trione [PMID 9380738, 12119004]; estra-1,5(10)-diene-3,4,17-trione [PMID 9380738, 12119004]; formaldehyde [PMID 4436331, 8460164]; formate [PMID 4436331, 8460164]; hydrogen peroxide [PMID 807573, 3457020, 3619451, 8428933, 12427732, 15802613 and 6 more]; leukotriene A4(1-) [PMID 11160764]; methylglyoxal [PMID 7684374, 8449929, 9705294]; prostaglandin A1(1-) [PMID 9755286]; prostaglandin A2 [PMID 9755286].
glutathionate(1-) reacts with prostaglandin J2 [PMID 9755286]; trans-urocanate [PMID 11669511].